MNXR204524: reaction in the MetaNetX namespace

Reaction: 1,2-di-(7Z-tetradecenoyl)-sn-glycerol + ATP = 1,2-di-(7Z-tetradecenoyl)-sn-glycero-3-phosphate(2-) + H(+) + ADP
Mass and charge balanced.
Compounds:
- 1,2-di-(7Z-tetradecenoyl)-sn-glycerol (MNXM1413256; chebi:234284), C31H56O5, charge 0, SMILES CCCCCC/C=C\CCCCCC(=O)OC[C@H](CO)OC(=O)CCCCC/C=C\CCCCCC
- ATP (MNXM3; chebi:30616), C10H12N5O13P3, charge -4, SMILES NC1=NC=NC2=C1N=CN2[C@@H]1O[C@H](COP(=O)([O-])OP(=O)([O-])OP(=O)([O-])[O-])[C@@H](O)[C@H]1O
- 1,2-di-(7Z-tetradecenoyl)-sn-glycero-3-phosphate(2-) (MNXM1413264; chebi:234292), C31H55O8P, charge -2, SMILES CCCCCC/C=C\CCCCCC(=O)OC[C@H](COP(=O)([O-])[O-])OC(=O)CCCCC/C=C\CCCCCC
- H(+) (MNXM1; mnx:PROTON), H, charge 1, SMILES [H+]
- ADP (MNXM40333; chebi:456216), C10H12N5O10P2, charge -3, SMILES NC1=NC=NC2=C1N=CN2[C@@H]1O[C@H](COP(=O)([O-])OP(=O)([O-])[O-])[C@@H](O)[C@H]1O

The same reaction in each source database:
- VMH DAGK141: ATP + 1,2-Diacyl-sn-glycerol (ditetradec-7-enoyl, n-C14:1) => h + ADP + 1,2-ditetradec-7-enoyl-sn-glycerol 3-phosphate
